TGF‐B signaling regulates lncRNA expression and mechanisms of TGF‐B signaling control by lncRNAs
Long non‐coding RNAs and TGF‐β signaling in cancer. Panagiotis Papoutsoglou, et al. Cancer Sci. 2020 Aug;111(8):2672-2681. PMC7419046, F2

TGF‐β signaling regulates lncRNA expression and mechanisms of TGF‐β signaling control by lncRNAs. TGF‐β signals through Smad2/3/4 proteins to regulate the expression of lncRNAs, acting as effector molecules that mediate the physiological responses of the signaling pathway (listed on the right hand‐side). lncRNAs target TGF‐β signaling at different stages of the pathway. At the level of Smad2/3 activation by TGFβRI, lnc‐LFAR1 (1) enhances the association of Smad2/3 with TGFβRI, leading to increased activation of the pathway. lnc‐TSI (2) blocks the interaction of Smad3 with TGFβRI, attenuating the pathway. In the nucleus, MALAT1 (3) shifts the Smad2/3 levels toward the non‐phosphorylated state, by promoting the association of the phosphatase PPM1A to Smads and inhibiting TGF‐β‐mediated responses. TGFB2‐AS1 (4) epigenetically silences TGF‐β‐target genes by recruiting the PRC2 repressive complex to their promoters

Candidate Homo sapiens genes, from OCR of the figure and alias matching: SMAD2, SMAD3, SMAD4, TGFB2-AS1, TUG1, MIR100HG, LINC00115, PPM1A
